Protein ubiquitination in Rattus norvegicus (Rat) (part 1 of 5)

Class: Protein modification

Member: Anaphase-promoting complex subunit 15, gene Anapc15, UniProt D3ZQX4
  Function: Component of the anaphase promoting complex/cyclosome (APC/C), a cell cycle-regulated E3 ubiquitin ligase that controls progression through the cell cycle (By similarity). APC/C acts by mediating ubiquitination and subsequent degradation of target proteins: it mainly mediates the formation of 'Lys-11'-linked polyubiquitin chains and, to a lower extent, the formation of 'Lys-48'- and 'Lys-63'-linked polyubiquitin chains (By similarity). APC/C catalyzes assembly of branched 'Lys-11'-/'Lys-48'-linked branched ubiquitin chains on target proteins (By similarity). APC/C is activated by CDC20 in the metaphase/anaphase transition of cell cycle, targeting the degradation of cyclin B and securin (By similarity). APC/C is regulated by the mitotic checkpoint complex (MCC), which inhibits APC/C and delays chromosome segregation (By similarity). Also required for degradation of CDC20 (By similarity).
  Evidence for the pathway: by similarity
Member: Anaphase-promoting complex subunit 5, gene Anapc5, UniProt A1L1K3
  Location: Nucleus. Cytoplasm, cytoskeleton, spindle
  Function: Component of the anaphase promoting complex/cyclosome (APC/C), a cell cycle-regulated E3 ubiquitin ligase that controls progression through the cell cycle (By similarity). APC/C acts by mediating ubiquitination and subsequent degradation of target proteins: it mainly mediates the formation of 'Lys-11'-linked polyubiquitin chains and, to a lower extent, the formation of 'Lys-48'- and 'Lys-63'-linked polyubiquitin chains (By similarity). APC/C catalyzes assembly of branched 'Lys-11'-/'Lys-48'-linked branched ubiquitin chains on target proteins (By similarity). APC/C is activated by CDC20 in the metaphase/anaphase transition of cell cycle, targeting the degradation of cyclin B and securin (By similarity). APC/C is regulated by the mitotic checkpoint complex (MCC), which inhibits APC/C and delays chromosome segregation (By similarity).
  Evidence for the pathway: by similarity
Member: Amyloid protein-binding protein 2, gene Appbp2, UniProt A5HK05
  Regulation: E3 ubiquitin-protein ligase activity of the CRL2(APPBP2) complex is inhibited by APP.
  Location: Nucleus. Cytoplasm, cytoskeleton. Membrane; Peripheral membrane protein
  Function: Substrate-recognition component of a Cul2-RING (CRL2) E3 ubiquitin-protein ligase complex of the DesCEND (destruction via C-end degrons) pathway, which recognizes a C-degron located at the extreme C terminus of target proteins, leading to their ubiquitination and degradation. The C-degron recognized by the DesCEND pathway is usually a motif of less than ten residues and can be present in full-length proteins, truncated proteins or proteolytically cleaved forms. The CRL2(APPBP2) complex specifically recognizes proteins with a -Arg-Xaa-Xaa-Gly degron at the C-terminus, leading to their ubiquitination and degradation. The CRL2(APPBP2) complex mediates ubiquitination and degradation of truncated SELENOV selenoproteins produced by failed UGA/Sec decoding, which end with a -Arg-Xaa-Xaa-Gly degron (By similarity). The CRL2(APPBP2) complex negatively regulates beige adipocyte differentiation by mediating ubiquitination and degradation of PRDM16 (By similarity). May play a role in intracellular protein transport: may be involved in the translocation of APP along microtubules toward the cell surface (By similarity).
  Evidence for the pathway: by similarity
Member: Armadillo repeat-containing protein 5, gene Armc5, UniProt Q5PQP9
  Location: Nucleus. Chromosome. Cytoplasm
  Function: Substrate-recognition component of a BCR (BTB-CUL3-RBX1) E3 ubiquitin ligase complex that terminates RNA polymerase II (Pol II) transcription in the promoter-proximal region of genes. The BCR(ARMC5) complex provides a quality checkpoint during transcription elongation by driving premature transcription termination of transcripts that are unfavorably configured for transcriptional elongation: the BCR(ARMC5) complex acts by mediating ubiquitination of Pol II subunit POLR2A phosphorylated at 'Ser-5' of the C-terminal domain (CTD), leading to POLR2A degradation. The BCR(ARMC5) complex acts in parallel of the integrator complex and is specific for RNA Pol II originating from the promoter-proximal zone: it does not ubiquitinate elongation-stalled RNA Pol II. The BCR(ARMC5) complex also acts as a regulator of fatty acid desaturation by mediating ubiquitination and degradation of SCAP-free SREBF1 and SREBF2. Involved in fetal development, T-cell function and adrenal gland growth homeostasis. Plays a role in steroidogenesis, modulates steroidogenic enzymes expression and cortisol production.
  Evidence for the pathway: by similarity
Member: Ankyrin repeat and SOCS box protein 14, gene Asb14, UniProt P0C927
  Function: May be a substrate-recognition component of a SCF-like ECS (Elongin-Cullin-SOCS-box protein) E3 ubiquitin-protein ligase complex which mediates the ubiquitination and subsequent proteasomal degradation of target proteins. Plays a role in the inhibition of cardiomyocyte nuclear proliferation by mediating the ubiquitination and degradation of MAPRE2.
Member: Ankyrin repeat and SOCS box protein 2, gene Asb2, UniProt Q5U2S6
  Location: Cytoplasm, cytoskeleton, stress fiber. Cytoplasm, myofibril, sarcomere, Z line
  Function: Substrate-recognition component of a SCF-like ECS (Elongin-Cullin-SOCS-box protein) E3 ubiquitin-protein ligase complex which mediates the ubiquitination and subsequent proteasomal degradation of target proteins (By similarity). Mediates Notch-induced ubiquitination and degradation of substrates including E2A and JAK2 (By similarity). Required during embryonic heart development for complete heart looping (By similarity). Required for cardiomyocyte differentiation (By similarity). Involved in myogenic differentiation and targets filamin FLNB for proteasomal degradation but not filamin FLNA (By similarity). Also targets DES for proteasomal degradation (By similarity). Acts as a negative regulator of skeletal muscle mass (By similarity).
Member: Attractin, gene Atrn, UniProt Q99J86
  Location: [Isoform 1]: Cell membrane; Single-pass type I membrane protein. [Isoform 2]: Secreted
  Function: Substrate-recognition component of a membrane-tethered ubiquitin ligase complex that acts as a negative regulator of melanocortin receptor signaling by mediating ubiquitination of MC1R and MC4R. Within the complex, MEGF8 both recognizes MC1R and MC4R and recruits the cytoplasmic E3 ubiquitin ligase MGRN1 (By similarity). Involved in the initial immune cell clustering during inflammatory response and may regulate chemotactic activity of chemokines (By similarity). Has a critical role in normal myelination in the central nervous system (PubMed:11209055).
  Evidence for the pathway: by similarity
Member: BRCA1-associated RING domain protein 1, gene Bard1, UniProt Q9QZH2, EC 2.3.2.27
  S-ubiquitinyl-[E2 ubiquitin-conjugating enzyme]-L-cysteine + [acceptor protein]-L-lysine = [E2 ubiquitin-conjugating enzyme]-L-cysteine + N(6)-ubiquitinyl-[acceptor protein]-L-lysine.
  Location: Nucleus. Cytoplasm
Member: Breast cancer type 1 susceptibility protein homolog, gene Brca1, UniProt O54952, EC 2.3.2.27
  S-ubiquitinyl-[E2 ubiquitin-conjugating enzyme]-L-cysteine + [acceptor protein]-L-lysine = [E2 ubiquitin-conjugating enzyme]-L-cysteine + N(6)-ubiquitinyl-[acceptor protein]-L-lysine.
  Location: Nucleus. Chromosome. Cytoplasm
  Function: E3 ubiquitin-protein ligase that specifically mediates the formation of 'Lys-6'-linked polyubiquitin chains and plays a central role in DNA repair by facilitating cellular responses to DNA damage. It is unclear whether it also mediates the formation of other types of polyubiquitin chains. The BRCA1-BARD1 heterodimer coordinates a diverse range of cellular pathways such as DNA damage repair, ubiquitination and transcriptional regulation to maintain genomic stability. Regulates centrosomal microtubule nucleation. Required for appropriate cell cycle arrests after ionizing irradiation in both the S-phase and the G2 phase of the cell cycle. Required for FANCD2 targeting to sites of DNA damage. Inhibits lipid synthesis by binding to inactive phosphorylated ACACA and preventing its dephosphorylation. Contributes to homologous recombination repair (HRR) via its direct interaction with PALB2, fine-tunes recombinational repair partly through its modulatory role in the PALB2-dependent loading of BRCA2-RAD51 repair machinery at DNA breaks. Component of the BRCA1-RBBP8 complex which regulates CHEK1 activation and controls cell cycle G2/M checkpoints on DNA damage via BRCA1-mediated ubiquitination of RBBP8. Acts as a transcriptional activator.
Member: E3 ubiquitin-protein ligase CBL-B, gene Cblb, UniProt Q8K4S7, EC 2.3.2.27
  S-ubiquitinyl-[E2 ubiquitin-conjugating enzyme]-L-cysteine + [acceptor protein]-L-lysine = [E2 ubiquitin-conjugating enzyme]-L-cysteine + N(6)-ubiquitinyl-[acceptor protein]-L-lysine.
  Location: Cytoplasm
Member: Cell division cycle protein 20 homolog, gene Cdc20, UniProt Q62623
  Location: Cytoplasm, cytoskeleton, microtubule organizing center, centrosome. Chromosome, centromere, kinetochore. Cytoplasm, cytoskeleton, spindle pole
  Function: Substrate-specific adapter and activator of the anaphase promoting complex/cyclosome (APC/C) complex that confers substrate specificity by binding to substrates and targeting them to the APC/C complex for ubiquitination and degradation (By similarity). Essential for activating APC/C in the metaphase/anaphase transition of the cell cycle, targeting the degradation of cyclin B and securin (By similarity). Recognizes and binds the destruction box (D box), KEB box and ABBA motifs on protein substrates (By similarity). The CDC20-APC/C complex positively regulates the formation of synaptic vesicle clustering at active zone to the presynaptic membrane in postmitotic neurons (By similarity). CDC20-APC/C-induced degradation of NEUROD2 induces presynaptic differentiation (By similarity). The CDC20-APC/C complex promotes proper dilation formation and radial migration by degrading CCDC41 (By similarity). Component of the mitotic checkpoint complex (MCC), which inhibits APC/C and delays chromosome segregation until all chromosomes are properly attached to the mitotic spindle (By similarity). The MCC, which consists of CDC20, MAD2L1/MAD2, BUB1B/BUBR1 and BUB3, is a key player of the spindle assembly checkpoint (By similarity). The MCC-bound APC/C complex is inactive and this delays the metaphase/anaphase transition (By similarity). When the spindle assembly checkpoint is silenced, the MCC-APC/C complex recruits the E2 enzyme UBCH10 and triggers the auto-ubiquitination of CDC20 in the MCC, thereby reactivating APC/C for transition into anaphase (By similarity).
Member: Anaphase-promoting complex subunit CDC26, gene Cdc26, UniProt Q6YDN7
  Location: Nucleus
  Function: Component of the anaphase promoting complex/cyclosome (APC/C), a cell cycle-regulated E3 ubiquitin ligase that controls progression through the cell cycle (By similarity). Together with the RING-H2 protein ANAPC11, forms the catalytic component of the E3 ubiquitin ligase complex (By similarity). APC/C acts by mediating ubiquitination and subsequent degradation of target proteins: it mainly mediates the formation of 'Lys-11'-linked polyubiquitin chains and, to a lower extent, the formation of 'Lys-48'- and 'Lys-63'-linked polyubiquitin chains (By similarity). APC/C catalyzes assembly of branched 'Lys-11'-/'Lys-48'-linked branched ubiquitin chains on target proteins (By similarity). APC/C is activated by CDC20 in the metaphase/anaphase transition of cell cycle, targeting the degradation of cyclin B and securin (By similarity). APC/C is regulated by the mitotic checkpoint complex (MCC), which inhibits APC/C and delays chromosome segregation (By similarity). May recruit the E2 ubiquitin-conjugating enzymes to the complex (By similarity).
  Evidence for the pathway: by similarity
Member: Cell division cycle protein 27 homolog, gene Cdc27, UniProt Q4V8A2
  Location: Nucleus. Cytoplasm, cytoskeleton, spindle
  Function: Component of the anaphase promoting complex/cyclosome (APC/C), a cell cycle-regulated E3 ubiquitin ligase that controls progression through the cell cycle (By similarity). APC/C acts by mediating ubiquitination and subsequent degradation of target proteins: it mainly mediates the formation of 'Lys-11'-linked polyubiquitin chains and, to a lower extent, the formation of 'Lys-48'- and 'Lys-63'-linked polyubiquitin chains (By similarity). APC/C catalyzes assembly of branched 'Lys-11'-/'Lys-48'-linked branched ubiquitin chains on target proteins (By similarity). APC/C is activated by CDC20 in the metaphase/anaphase transition of cell cycle, targeting the degradation of cyclin B and securin (By similarity). APC/C is regulated by the mitotic checkpoint complex (MCC), which inhibits APC/C and delays chromosome segregation (By similarity).
  Evidence for the pathway: by similarity
Member: Cell division cycle-associated protein 3, gene Cdca3, UniProt Q68FW2
  Location: Cytoplasm, cytosol
  Function: F-box-like protein which is required for entry into mitosis. Acts by participating in E3 ligase complexes that mediate the ubiquitination and degradation of WEE1 kinase at G2/M phase (By similarity).
Member: Cytokine-inducible SH2-containing protein, gene Cish, UniProt O70512
  Function: SOCS family proteins form part of a classical negative feedback system that regulates cytokine signal transduction. CIS is involved in the negative regulation of cytokines that signal through the JAK-STAT5 pathway such as erythropoietin, prolactin and interleukin 3 (IL3) receptor. Inhibits STAT5 trans-activation by suppressing its tyrosine phosphorylation (By similarity). May be a substrate recognition component of a SCF-like ECS (Elongin BC-CUL2/5-SOCS-box protein) E3 ubiquitin-protein ligase complex which mediates the ubiquitination and subsequent proteasomal degradation of target proteins (By similarity).
Member: Protein cereblon, gene Crbn, UniProt Q56AP7
  Location: Cytoplasm. Nucleus. Membrane; Peripheral membrane protein
  Function: Substrate recognition component of a DCX (DDB1-CUL4-X-box) E3 protein ligase complex that mediates the ubiquitination and subsequent proteasomal degradation of target proteins, such as MEIS2, ILF2, GLUL, IKZF1 and CSNK1A1 (By similarity). Normal degradation of key regulatory proteins is required for normal limb outgrowth and expression of the fibroblast growth factor FGF8 (By similarity). Maintains presynaptic glutamate release and consequently cognitive functions, such as memory and learning, by negatively regulating large-conductance calcium-activated potassium (BK) channels in excitatory neurons (By similarity). Likely to function by regulating the assembly and neuronal surface expression of BK channels via its interaction with KCNT1 (By similarity). May also be involved in regulating anxiety-like behaviors via a BK channel-independent mechanism (By similarity). Plays a negative role in TLR4 signaling by interacting with TRAF6 and ECSIT, leading to inhibition of ECSIT ubiquitination, an important step of the signaling (By similarity).
  Evidence for the pathway: by similarity
Member: Cullin-3, gene Cul3, UniProt B5DF89
  Location: Nucleus. Golgi apparatus. Cell projection, cilium, flagellum. Cytoplasm. Cytoplasm, cytoskeleton, spindle. Cytoplasm. Cytoplasm, cytoskeleton, microtubule organizing center, centrosome. Cytoplasm, cytoskeleton, spindle pole
  Function: Core component of multiple cullin-RING-based BCR (BTB-CUL3-RBX1) E3 ubiquitin-protein ligase complexes which mediate the ubiquitination and subsequent proteasomal degradation of target proteins. BCR complexes and ARIH1 collaborate in tandem to mediate ubiquitination of target proteins. As a scaffold protein may contribute to catalysis through positioning of the substrate and the ubiquitin-conjugating enzyme. The E3 ubiquitin-protein ligase activity of the complex is dependent on the neddylation of the cullin subunit and is inhibited by the association of the deneddylated cullin subunit with TIP120A/CAND1. The functional specificity of the BCR complex depends on the BTB domain-containing protein as the substrate recognition component. BCR(KLHL42) is involved in ubiquitination of KATNA1. BCR(SPOP) is involved in ubiquitination of BMI1/PCGF4, BRMS1, MACROH2A1 and DAXX, GLI2 and GLI3. Can also form a cullin-RING-based BCR (BTB-CUL3-RBX1) E3 ubiquitin-protein ligase complex containing homodimeric SPOPL or the heterodimer formed by SPOP and SPOPL; these complexes have lower ubiquitin ligase activity. BCR(KLHL9-KLHL13) controls the dynamic behavior of AURKB on mitotic chromosomes and thereby coordinates faithful mitotic progression and completion of cytokinesis. BCR(KLHL12) is involved in ER-Golgi transport by regulating the size of COPII coats, thereby playing a key role in collagen export, which is required for embryonic stem (ES) cells division: BCR(KLHL12) acts by mediating monoubiquitination of SEC31 (SEC31A or SEC31B). BCR(KLHL3) acts as a regulator of ion transport in the distal nephron; by mediating ubiquitination of WNK4. The BCR(KLHL20) E3 ubiquitin ligase complex is involved in interferon response and anterograde Golgi to endosome transport: it mediates both ubiquitination leading to degradation and 'Lys-33'-linked ubiquitination. The BCR(KLHL21) E3 ubiquitin ligase complex regulates localization of the chromosomal passenger complex (CPC) from chromosomes to the spindle midzone in anaphase and mediates the ubiquitination of AURKB. The BCR(KLHL22) ubiquitin ligase complex mediates monoubiquitination of PLK1, leading to PLK1 dissociation from phosphoreceptor proteins and subsequent removal from kinetochores, allowing silencing of the spindle assembly checkpoint (SAC) and chromosome segregation. The BCR(KLHL22) ubiquitin ligase complex is also responsible for the amino acid-stimulated 'Lys-48' polyubiquitination and proteasomal degradation of DEPDC5. Through the degradation of DEPDC5, releases the GATOR1 complex-mediated inhibition of the TORC1 pathway. The BCR(KLHL25) ubiquitin ligase complex is involved in translational homeostasis by mediating ubiquitination and subsequent degradation of hypophosphorylated EIF4EBP1 (4E-BP1). The BCR(KLHL25) ubiquitin ligase complex is also involved in lipid synthesis by mediating ubiquitination and degradation of ACLY. The BCR(KBTBD8) complex acts by mediating monoubiquitination of NOLC1 and TCOF1, leading to remodel the translational program of differentiating cells in favor of neural crest specification. Involved in ubiquitination of cyclin E and of cyclin D1 (in vitro) thus involved in regulation of G1/S transition. Involved in the ubiquitination of KEAP1, ENC1 and KLHL41. In concert with ATF2 and RBX1, promotes degradation of KAT5 thereby attenuating its ability to acetylate and activate ATM. The BCR(KCTD17) E3 ubiquitin ligase complex mediates ubiquitination and degradation of TCHP, a down-regulator of cilium assembly, thereby inducing ciliogenesis. The BCR(KLHL24) E3 ubiquitin ligase complex mediates ubiquitination of KRT14, controls KRT14 levels during keratinocytes differentiation, and is essential for skin integrity. The BCR(KLHL18) E3 ubiquitin ligase complex mediates the ubiquitination of AURKA leading to its activation at the centrosome which is required for initiating mitotic entry. The BCR(KEAP1) E3 ubiquitin ligase complex acts as a key sensor of oxidative and electrophilic stress by mediating ubiquitination and degradation of NFE2L2/NRF2, a transcription factor regulating expression of many cytoprotective genes. As part of the CUL3(KBTBD6/7) E3 ubiquitin ligase complex functions mediates 'Lys-48' ubiquitination and proteasomal degradation of TIAM1. By controlling the ubiquitination of that RAC1 guanine exchange factors (GEF), regulates RAC1 signal transduction and downstream biological processes including the organization of the cytoskeleton, cell migration and cell proliferation. The BCR(KBTBD4) E3 ubiquitin ligase complex targets CoREST corepressor complex components RCOR1, KDM1A/LSD1 and HDAC2 for proteasomal degradation with RCOR1 likely to be the primary target while degradation of KDM1A and HDAC2 is likely due to their association with RCOR1 (By similarity). It also targets RCOR3, MIER2 and MIER3 for proteasomal degradation as well as associated proteins ZNF217 and RREB1 with degradation being dependent on the presence of an ELM2 domain in the target proteins (By similarity). The BCR(ARMC5) complex mediates premature transcription termination of transcripts that are unfavorably configured for transcriptional elongation by mediating ubiquitination of Pol II subunit POLR2A (By similarity). Required for 'Lys-63'-linked ubiquitination of large ribosomal subunit protein MRPL12 (By similarity).
Member: Cullin-5, gene Cul5, UniProt Q9JJ31
  Location: Nucleus
  Function: Core component of multiple cullin-5-RING E3 ubiquitin-protein ligase complexes (ECS complexes, also named CRL5 complexes), which mediate the ubiquitination and subsequent proteasomal degradation of target proteins. Acts a scaffold protein that contributes to catalysis through positioning of the substrate and the ubiquitin-conjugating enzyme. The functional specificity of the E3 ubiquitin-protein ligase complex depends on the variable SOCS box-containing substrate recognition component (By similarity). Acts as a key regulator of neuron positioning during cortex development: component of various SOCS-containing ECS complexes, such as the ECS(SOCS7) complex, that regulate reelin signaling by mediating ubiquitination and degradation of DAB1 (By similarity). ECS(SOCS1) seems to direct ubiquitination of JAK2. The ECS(SOCS2) complex mediates the ubiquitination and subsequent proteasomal degradation of phosphorylated EPOR and GHR. The ECS(SPSB3) complex catalyzes ubiquitination of nuclear CGAS. ECS(KLHDC1) complex is part of the DesCEND (destruction via C-end degrons) pathway and mediates ubiquitination and degradation of truncated SELENOS selenoprotein produced by failed UGA/Sec decoding, which ends with a glycine. The ECS(ASB9) complex mediates ubiquitination and degradation of CKB. As part of some ECS complex, promotes 'Lys-11'-linked ubiquitination and degradation of BTRC. As part of a multisubunit ECS complex, polyubiquitinates monoubiquitinated POLR2A. As part of the ECS(RAB40C) complex, mediates ANKRD28 ubiquitination and degradation, thereby inhibiting protein phosphatase 6 (PP6) complex activity and focal adhesion assembly during cell migration. As part of the ECS(RAB40A) complex, mediates RHOU 'Lys-48'-linked ubiquitination and degradation, thus inhibiting focal adhesion disassembly during cell migration. As part of the ECS(RAB40B) complex, mediates LIMA1/EPLIN and RAP2 ubiquitination, thereby regulating actin cytoskeleton dynamics and stress fiber formation during cell migration. The ECS(ASB7) complex acts a negative regulator of H3K9me3 histone mark by mediating ubiquitination and degradation of SUV39H1. As part of the ECS(LRRC58) complex, mediates CDO1 ubiquitination and degradation, regulating cysteine catabolism. May form a cell surface vasopressin receptor (By similarity).
  Evidence for the pathway: by similarity
Member: Cullin-7, gene Cul7, UniProt D3ZEF4
  Location: Cytoplasm. Cytoplasm, cytoskeleton, microtubule organizing center, centrosome. Cytoplasm, perinuclear region. Golgi apparatus
  Function: Core component of the 3M and Cul7-RING(FBXW8) complexes, which mediate the ubiquitination and subsequent proteasomal degradation of target proteins (By similarity). Core component of the 3M complex, a complex required to regulate microtubule dynamics and genome integrity (By similarity). It is unclear how the 3M complex regulates microtubules, it could act by controlling the level of a microtubule stabilizer (By similarity). The Cul7-RING(FBXW8) complex alone lacks ubiquitination activity and does not promote polyubiquitination and proteasomal degradation of p53/TP53 (By similarity). However it mediates recruitment of p53/TP53 for ubiquitination by neddylated CUL1-RBX1 (By similarity). Interaction with CUL9 is required to inhibit CUL9 activity and ubiquitination of BIRC5 (By similarity). The Cul7-RING(FBXW8) complex also mediates ubiquitination and consequent degradation of target proteins such as GORASP1, IRS1 and MAP4K1/HPK1 (By similarity). Ubiquitination of GORASP1 regulates Golgi morphogenesis and dendrite patterning in brain (PubMed:21572988). Mediates ubiquitination and degradation of IRS1 in a mTOR-dependent manner: the Cul7-RING(FBXW8) complex recognizes and binds IRS1 previously phosphorylated by S6 kinase (RPS6KB1 or RPS6KB2) (By similarity). The Cul7-RING(FBXW8) complex also mediates ubiquitination of MAP4K1/HPK1: recognizes and binds autophosphorylated MAP4K1/HPK1, leading to its degradation, thereby affecting cell proliferation and differentiation (By similarity). Acts as a regulator in trophoblast cell epithelial-mesenchymal transition and placental development (By similarity). While the Cul7-RING(FBXW8) and the 3M complexes are associated and involved in common processes, CUL7 and the Cul7-RING(FBXW8) complex may have additional functions (By similarity). Probably plays a role in the degradation of proteins involved in endothelial proliferation and/or differentiation (By similarity).
  Evidence for the pathway: experimental (PMID:21572988)
Member: DDB1- and CUL4-associated factor 11, gene Dcaf11, UniProt Q5M9G8
  Function: May function as a substrate receptor for CUL4-DDB1 E3 ubiquitin-protein ligase complex.
Member: DDB1- and CUL4-associated factor 17, gene Dcaf17, UniProt B1H299
  Location: Membrane; Multi-pass membrane protein. Nucleus, nucleolus
  Function: May function as a substrate receptor for CUL4-DDB1 E3 ubiquitin-protein ligase complex.
Member: DDB1- and CUL4-associated factor 8, gene Dcaf8, UniProt Q5U2M6
  Location: Nucleus. Cytoplasm
  Function: May function as a substrate receptor for CUL4-DDB1 E3 ubiquitin-protein ligase complex.
Member: DNA damage-binding protein 1, gene Ddb1, UniProt Q9ESW0
  Location: Cytoplasm. Nucleus
  Function: Involved in DNA repair and protein ubiquitination, as part of the UV-DDB complex and DCX (DDB1-CUL4-X-box) complexes, respectively (By similarity). Core component of the UV-DDB complex (UV-damaged DNA-binding protein complex), a complex that recognizes UV-induced DNA damage and recruits proteins of the nucleotide excision repair pathway (the NER pathway) to initiate DNA repair (By similarity). The UV-DDB complex preferentially binds to cyclobutane pyrimidine dimers (CPD), 6-4 photoproducts (6-4 PP), apurinic sites and short mismatches. Component of numerous distinct DCX (DDB1-CUL4-X-box) E3 ubiquitin-protein ligase complexes which mediate the ubiquitination and subsequent proteasomal degradation of target proteins (By similarity). The functional specificity of the DCX E3 ubiquitin-protein ligase complex is determined by the variable substrate recognition component recruited by DDB1 (By similarity). DCX(DDB2) (also known as DDB1-CUL4-ROC1, CUL4-DDB-ROC1 and CUL4-DDB-RBX1) may ubiquitinate histone H2A, histone H3 and histone H4 at sites of UV-induced DNA damage (By similarity). The ubiquitination of histones may facilitate their removal from the nucleosome and promote subsequent DNA repair (By similarity). DCX(DDB2) also ubiquitinates XPC, which may enhance DNA-binding by XPC and promote NER (By similarity). DCX(DTL) plays a role in PCNA-dependent polyubiquitination of CDT1 and MDM2-dependent ubiquitination of TP53 in response to radiation-induced DNA damage and during DNA replication (By similarity). DCX(ERCC8) (the CSA complex) plays a role in transcription-coupled repair (TCR) (By similarity). The DDB1-CUL4A-DTL E3 ligase complex regulates the circadian clock function by mediating the ubiquitination and degradation of CRY1 (By similarity). DDB1-mediated CRY1 degradation promotes FOXO1 protein stability and FOXO1-mediated gluconeogenesis in the liver (By similarity). By acting on TET dioxygenases, essential for oocyte maintenance at the primordial follicle stage, hence essential for female fertility (By similarity). Maternal factor required for proper zygotic genome activation and genome reprogramming (By similarity).
  Evidence for the pathway: by similarity
Member: Elongin-B, gene Elob, UniProt P62870
  Location: Nucleus
  Function: Component of the Elongin complex, also known as SIII, a general transcription elongation factor that increases the RNA polymerase II transcription elongation past template-encoded arresting sites; subunit A is transcriptionally active and its transcription activity is strongly enhanced by binding to the dimeric complex of the SIII regulatory subunits B and C (Elongin BC complex) (By similarity). In embryonic stem cells, the elongin BC complex is recruited by EPOP to Polycomb group (PcG) target genes in order to generate genomic regions that display both active and repressive chromatin properties, an important feature of pluripotent stem cells (By similarity).
  Function: Core component of multiple cullin-2 and cullin-5-RING E3 ubiquitin-protein ligase complexes (ECS complexes), which mediate the ubiquitination of target proteins. By binding to BC-box motifs it seems to link target recruitment subunits, like VHL and members of the SOCS box family, to Cullin/RBX1 modules that activate E2 ubiquitination enzymes. Component the von Hippel-Lindau ubiquitination complex CBC(VHL). A number of ECS complexes (containing either KLHDC2, KLHDC3, KLHDC10, APPBP2, FEM1A, FEM1B or FEM1C as substrate-recognition component) are part of the DesCEND (destruction via C-end degrons) pathway, which recognizes a C-degron located at the extreme C terminus of target proteins, leading to their ubiquitination and degradation. The ECS(ASB9) complex mediates ubiquitination and degradation of CKB. As part of a multisubunit ubiquitin ligase complex, polyubiquitinates monoubiquitinated POLR2A (By similarity). ECS(LRR1) ubiquitinates MCM7 and promotes CMG replisome disassembly by VCP and chromatin extraction during S-phase (By similarity). As part of the ECS(RAB40C) complex, mediates ANKRD28 ubiquitination and degradation, thereby inhibiting protein phosphatase 6 (PP6) complex activity and focal adhesion assembly during cell migration (By similarity). The ECS(ASB7) complex acts a negative regulator of H3K9me3 histone mark by mediating ubiquitination and degradation of SUV39H1 (By similarity). As part of the ECS(LRRC58) complex, mediates CDO1 ubiquitination and degradation, regulating cysteine catabolism (By similarity).
  Evidence for the pathway: by similarity
Member: Elongin-C, gene Eloc, UniProt P83941
  Location: Nucleus
  Function: Component of the Elongin complex, also known as SIII, a general transcription elongation factor that increases the RNA polymerase II transcription elongation past template-encoded arresting sites; subunit A is transcriptionally active and its transcription activity is strongly enhanced by binding to the dimeric complex of the SIII regulatory subunits B and C (Elongin BC complex) (By similarity). In embryonic stem cells, the elongin BC complex is recruited by EPOP to Polycomb group (PcG) target genes in order generate genomic region that display both active and repressive chromatin properties, an important feature of pluripotent stem cells (By similarity).
  Function: Core component of multiple cullin-RING-based ECS (ElonginB/C-CUL2/5-SOCS-box protein) E3 ubiquitin-protein ligase complexes, which mediate the ubiquitination of target proteins. By binding to BC-box motifs it seems to link target recruitment subunits, like VHL and members of the SOCS box family, to Cullin/RBX1 modules that activate E2 ubiquitination enzymes. Component the von Hippel-Lindau ubiquitination complex CBC(VHL). A number of ECS complexes (containing either KLHDC2, KLHDC3, KLHDC10, APPBP2, FEM1A, FEM1B or FEM1C as substrate-recognition component) are part of the DesCEND (destruction via C-end degrons) pathway, which recognizes a C-degron located at the extreme C terminus of target proteins, leading to their ubiquitination and degradation. The ECS(ASB9) complex mediates ubiquitination and degradation of CKB. As part of a multisubunit ubiquitin ligase complex, polyubiquitinates monoubiquitinated POLR2A (By similarity). ECS(LRR1) ubiquitinates MCM7 and promotes CMG replisome disassembly by VCP and chromatin extraction during S-phase (By similarity). As part of the ECS(RAB40C) complex, mediates ANKRD28 ubiquitination and degradation, thereby inhibiting protein phosphatase 6 (PP6) complex activity and focal adhesion assembly during cell migration (By similarity). The ECS(ASB7) complex acts a negative regulator of H3K9me3 histone mark by mediating ubiquitination and degradation of SUV39H1 (By similarity). As part of the ECS(LRRC58) complex, mediates CDO1 ubiquitination and degradation, regulating cysteine catabolism (By similarity).
  Evidence for the pathway: by similarity
